Pathway figure: Canonical and non-canonical miRNA biogenesis pathways and their mechanisms of action
Paper: MicroRNA-mediated autophagy regulation in thyroid cancer drug resistance. Dongye Huang, et al. Cancer Drug Resist. 2025;8(NA). PMC12366428, F1
Text mining of the figure suggests these Homo sapiens genes: DROSHA, DGCR8, AGO2, AGO3, AGO4, AGO1

Caption: Schematic illustration of canonical and non-canonical miRNA biogenesis pathways and their mechanisms of action. In the canonical pathway, pri-miRNAs transcribed by RNA polymerase II undergo nuclear processing by the Drosha-DGCR8 complex into pre-miRNAs. Pre-miRNAs are exported to the cytoplasm via exportin-5 and further cleaved by Dicer to form mature miRNA duplexes. Mature miRNAs are incorporated into the RISC, guiding AGO proteins to their target mRNAs, leading to translational inhibition, mRNA degradation, or deadenylation. In contrast, the non-canonical pathway involves mirtrons - special intron-derived miRNAs - which bypass Drosha processing by utilizing host gene mRNA splicing machinery to generate pre-miRNAs directly. miRNA: MicroRNA; pri-miRNAs: primary miRNAs; DGCR8: DiGeorge syndrome critical region gene 8; pre-miRNAs: precursor miRNAs; RISC: RNA-induced silencing complex; AGO: Argonaute
